GMP biosynthesis via salvage pathway in Rhodopseudomonas palustris (strain HaA2)

Class: Purine metabolism

Sub-pathway: GMP from guanine
Step 1 of 1: Xanthine-guanine phosphoribosyltransferase, gene gpt (RPB_3213), UniProt Q2IV51, EC 2.4.2.-, 2.4.2.22
  guanine + 5-phospho-alpha-D-ribose 1-diphosphate => GMP + diphosphate [RHEA:25424]
  xanthine + 5-phospho-alpha-D-ribose 1-diphosphate => XMP + diphosphate [RHEA:10800]
  hypoxanthine + 5-phospho-alpha-D-ribose 1-diphosphate => IMP + diphosphate [RHEA:17973]
  Cofactors: Mg(2+)
  Location: Cell inner membrane; Peripheral membrane protein
  Evidence for the pathway: by sequence model
